Kinetic measurements of one enzymatic reaction
Gallus gallus: alcohol dehydrogenase (NADP+) (EC 1.1.1.2). Source: Isolation and characterization of multiforms of aldehyde reductase in chicken kidney (PMID 6343086).
  forward direction; tissue kidney; rate law Michaelis-Menten; pH 6, 25 °C; Km(Glycolaldehyde) 0.0099 M, concentration(Glycolaldehyde) 0 to 0.01 M, concentration(NADPH) 8e-05 M, Vmax 6.833e-05 mol s^-1 g^-1
Homo sapiens: aldehyde reductase (EC 1.1.1.21), AKR1B1 (P15121). Source: Substrate specificity of human aldose reductase: identification of 4-hydroxynonenal as an endogenous substrate (PMID 7599164).
  forward direction; tissue skeletal muscle; rate law Sequential ordered Bi Bi; recombinant; pH 7, 25 °C; kcat/Km(Glycolaldehyde) 1.583e+04 M^-1 s^-1, concentration(NADPH) 0.0001 M, kcat 1.767 s^-1, Km(Glycolaldehyde) 0.000112 M
Mus musculus: alcohol dehydrogenase (NADP+) (EC 1.1.1.2), Akr1a1 (Q9JII6). Source: Resolution and partial characterization of two aldehyde reductases of mammalian liver (PMID 15991).
  forward direction; tissue liver; pH 5.4, 25 °C; concentration(NADPH) 7.5e-05 M, Km(Glycolaldehyde) 0.0081 M, Vmax 0.01112 katal l^-1
Pyrococcus furiosus: alcohol dehydrogenase (EC 1.1.1.1), adhA (O73949). Source: Genetic and biochemical characterization of a short-chain alcohol dehydrogenase from the hyperthermophilic archaeon Pyrococcus furiosus (PMID 11358525).
  reverse direction

Reaction: H+ + NADPH + Glycolaldehyde <-> NADP+ + Glycol (SABIO-RK)